Transport systems of one family in the Transporter Classification Database (Putative transport proteins).

Uncharacterized protein of 158 aas and 4 TMSs in a 1 + 1 + 2 TMS arrangement.
  Example: UP of Methylobacter marinus
  Protein: WP_020158279.1 - hypothetical protein - Methylobacter marinus - 4 TMS

Uncharacterized protein of 149 aas and 4 TMSs
  Example: UP of a proteobacterium
  Protein: RJR42590 - RJR42590.1 hypothetical protein C4567_06945 - Deltaproteobacteria bacterium - 4 TMS

Uncharacterized protein of 156 aas and 4 TMSs
  Example: UP of Candidatus Rokubacteria bacterium (soil metagenome)
  Protein: PYM59793.1 - hypothetical protein DMD77_03335 - Candidatus Rokubacteria bacterium - 4 TMS

Uncharacterized protein of 160 aas and 3 TMSs
  Example: UP of candidate division Zixibacteria bacterium (subsurface metagenome)
  Protein: OGC85756.1 - hypothetical protein A2W07_08210 - candidate division Zixibacteria bacterium RBG_16_43_9 - 4 TMS

Uncharacterized protein of 163 aas and 4 TMSs
  Example: UP of Persicimonas caeni
  Protein: WP_141195902.1 - hypothetical protein - Persicimonas caeni - 4 TMS

This is The Uncharacterized Prokaryotic Membrane Protein-3 (UPMP3) Family (TC 9.B.397).